EC 5.4.99.16: maltose alpha-D-glucosyltransferase (BRENDA) (part 1 of 5)
Reaction: maltose = alpha,alpha-trehalose
Class: Isomerases > Intramolecular transferases > Transferring other groups
Synonyms: 57-KDa trehalose synthase (Saccharomyces cerevisiae), Maltose alpha-D-glucosylmutase, Maltose alpha-D-glucosyltransferase, Maltose glucosylmutase, MTase, Protein (Saccharomyces cerevisiae clone pMB14 gene CIF reduced), Protein (Saccharomyces cerevisiae gene CIF1 reduced), PTTS, Synthase, trehalose, Synthase, trehalose (Pimelobacter strain R48 clone pBRM8 gene treS precursor reduced), Synthase, trehalose (Saccharomyces cerevisiae gene TPS1 subunit), Synthase, trehalose (Saccharomyces cerevisiae gene TSL1 subunit), Synthase, trehalose (Thermus aquaticus strain ATCC33923 clone pBTM5), Trehalose synthase, Trehalose synthase (Pimelobacter strain R48 clone pBRM8 gene treS precursor reduced), Trehalose synthetase, TreS, TSase
BRENDA pathways: metabolism of disaccharids
KEGG pathways: Starch and sucrose metabolism
MetaCyc pathways: glycogen biosynthesis III (from alpha-maltose 1-phosphate); trehalose biosynthesis IV

Protein:
- Thermus aquaticus, Pimelobacter sp., Pimelobacter sp. R48, Pseudomonas sp., Pseudomonas sp. F1, Thermus caldophilus, Picrophilus torridus, Thermus thermophilus, Deinococcus radiodurans, Pseudomonas putida, Mycobacterium tuberculosis, Mycolicibacterium smegmatis, Thermus thermophilus HJ6, Corynebacterium glutamicum, Corynebacterium glutamicum ATCC 13032, Pyrococcus horikoshii, Meiothermus ruber, Streptomyces coelicolor, Streptomyces coelicolor ATCC 23899, Thermotoga maritima, Thermomonospora curvata, Thermus aquaticus SQ-11, Thermus antranikianii [Nishimoto 1996a, Nishimoto 1996b, Tsusaki 1997, Ohguchi 1997, Cho 2006, Chen 2006, Wang 2007a, Wang 2007b, Ma 2006, Kouril 2008, Pan 2008, Chang 2010, Kim 2010a, Chou 2010, Kim 2010b, Wu 2011, Ryu 2013, Chen 2012, Zhang 2011, Chen 2014, Li 2017a, Xu 2018, Li 2017b, Dong 2016, Lin 2020]
- ATCC 33923; Thermus aquaticus [Nishimoto 1997]
- gene treS; Pseudomonas putida, Pseudomonas putida P06 [Su 2014]
- isolated from saline-alkali soil, gene treS; uncultured bacterium [Jiang 2013]
- A0A1I7MT66; Micrococcus terreus [Cai 2018b]
- A0A1R4FYB1; Corynebacterium glutamicum, Corynebacterium glutamicum ATCC 13032 [Cai 2018a, Li 2017a]
- A0A2Z4RCL2; Pseudomonas putida, Pseudomonas putida NBRC 14164 [Li 2017a]
- A0A4S2BJW1; Pseudomonas stutzeri, Pseudomonas stutzeri CJ38 [Cai 2018a]
- B6E9W1; Enterobacter hormaechei [Yue 2009]
- Dgeo_0537 (Q1J0Z5); Deinococcus geothermalis, Deinococcus geothermalis DSMZ 11300 [Cai 2018a]
- Dgeo_0537 (Q1J0Z5) (locus Dgeo-0537); Deinococcus geothermalis, Deinococcus geothermalis 11300 [Filipkowksi 2012]
- DR_2036 (Q9RST7) (locus DR-2036); Deinococcus radiodurans, Deinococcus radiodurans DSM Z 20539 [Filipkowski 2012]
- F5S1H2; Enterobacter hormaechei, Enterobacter hormaechei ATCC 49162 [Cai 2018a]
- I3NX86; Deinococcus radiodurans, Deinococcus radiodurans ATCC 13939 / DSM 20539 / JCM 16871 / LMG 4051 / NBRC 15346 / NCIMB 9279 / R1 / VKM B-1422 [Wang 2014a, Chow 2017, Li 2017a]
- I3NX86, DR_2036 (Q9RST7); Deinococcus radiodurans, Deinococcus radiodurans ATCC 13939 / DSM 20539 / JCM 16871 / LMG 4051 / NBRC 15346 / NCIMB 9279 / R1 / VKM B-1422 [Cai 2018a]
- M1PA89; Rhodococcus opacus, Rhodococcus opacus ATCC 41021 [Cai 2018a]
- Q47SE5; Thermobifida fusca, Thermobifida fusca DSM 43792 [Cai 2018a]
- Q6L2Z7; Picrophilus torridus, Picrophilus torridus DSM 9790, Picrophilus torridus ATCC 700027 / DSM 9790 / JCM 10055 / NBRC 100828 [Cai 2018a, Li 2016]
- Tcur_3584 (D1ABU6); Thermomonospora curvata, Thermomonospora curvata DSM 43183, Thermomonospora curvata ATCC 19995 [Cai 2018a, Li 2017c]
- treS (A0R6E0); Mycolicibacterium smegmatis, Mycolicibacterium smegmatis ATCC 700084, Mycolicibacterium smegmatis ATCC 700084 / mc2_155 [Caner 2013, Cai 2018a, Kermani 2019]
- treS (A8QX00); Actinoplanes sp., Actinoplanes sp. SN223/29 [Lee 2008]
- treS (B1PK99); Meiothermus ruber, Meiothermus ruber CBS-01 [Zhu 2010, Cai 2018a]
- treS (B1PK99) (gene treS); Meiothermus ruber, Meiothermus ruber CBS-01 [Wang 2012]
- treS (B1PK99) (isolated from geothermal water); Meiothermus ruber, Meiothermus ruber CBS-01 [Zheng 2014]
- treS (B8YM30); Paenarthrobacter aurescens, Paenarthrobacter aurescens CGMCC 1.1892 [Xiuli 2009, Cai 2018a]
- treS (I3WCP4); Pseudomonas sp. P8005 [Cai 2018a]
- treS (O06458); Thermus thermophilus, Thermus thermophilus ATCC 33923 [Cai 2018a, Li 2017a, Sun 2018]
- treS (P9WQ19); Mycobacterium tuberculosis, Mycobacterium tuberculosis ATCC 25618 / H37Rv [Cai 2018a]
- treS (Q7WUI5); Thermus thermophilus, Thermus thermophilus ATCC 33923 [Wang 2007b, Cho 2017]
- treSB (Q88FN0); Pseudomonas putida, Pseudomonas putida ATCC 47054 / DSM 6125 / NCIMB 11950 / KT2440 [Wang 2014b, Wang 2014c]
- treSB (Q88FN0) (TreSB); Pseudomonas putida, Pseudomonas putida ATCC 47054 / DSM 6125 / NCIMB 11950 / KT2440 [Liu 2018]
- Tter_0330 (D1CE96); Thermobaculum terrenum, Thermobaculum terrenum ATCC BAA-798 / YNP1 [Cai 2018a, Wang 2017, Cai 2018b, Ren 2019]
- TTHA0478 (Q5SL15) (gene treS); Thermus thermophilus, Thermus thermophilus HB8 / ATCC 27634 / DSM 579 [Wang 2012]

Reaction and mechanism:
- maltose = alpha,alpha-trehalose (two-step, double displacement catalytic mechanism, overview); Mycolicibacterium smegmatis [Zhang 2011]
- maltose = alpha,alpha-trehalose (two-step, double displacement mechanism of the enzyme, overview); Thermus thermophilus, Paenarthrobacter aurescens, Meiothermus ruber, Deinococcus geothermalis, Deinococcus radiodurans, Mycolicibacterium smegmatis, Corynebacterium glutamicum, Picrophilus torridus, Thermobaculum terrenum, Thermobifida fusca, Thermomonospora curvata, Enterobacter hormaechei, Pseudomonas sp. P8005, Pseudomonas stutzeri, Rhodococcus opacus, Mycobacterium tuberculosis [Cai 2018a]

Natural substrates and products:
- maltose -> alpha,alpha-trehalose; Deinococcus radiodurans, Deinococcus radiodurans DSM Z 20539 [Filipkowski 2012]
- maltose -> alpha,alpha-trehalose (one-step conversion via intramolecular transglucosylation reaction); Picrophilus torridus [Chen 2012]
- maltose <=> alpha,alpha-trehalose; Pseudomonas putida, Pseudomonas putida P06, Meiothermus ruber, Thermus thermophilus, Meiothermus ruber CBS-01, Thermus thermophilus HB8 / ATCC 27634 / DSM 579, Mycolicibacterium smegmatis, Mycolicibacterium smegmatis ATCC 700084, uncultured bacterium, Deinococcus radiodurans, Deinococcus radiodurans ATCC 13939 / DSM 20539 / JCM 16871 / LMG 4051 / NBRC 15346 / NCIMB 9279 / R1 / VKM B-1422, Paenarthrobacter aurescens, Deinococcus geothermalis, Corynebacterium glutamicum, Picrophilus torridus, Thermobaculum terrenum, Thermobifida fusca, Thermomonospora curvata, Enterobacter hormaechei, Pseudomonas sp. P8005, Pseudomonas stutzeri, Rhodococcus opacus, Mycobacterium tuberculosis, Thermus thermophilus ATCC 33923, Pseudomonas stutzeri CJ38, Enterobacter hormaechei ATCC 49162, Corynebacterium glutamicum ATCC 13032, Rhodococcus opacus ATCC 41021, Mycobacterium tuberculosis ATCC 25618 / H37Rv, Mycolicibacterium smegmatis ATCC 700084 / mc2_155, Thermobifida fusca DSM 43792, Picrophilus torridus DSM 9790, Deinococcus geothermalis DSMZ 11300, Thermomonospora curvata DSM 43183, Streptomyces coelicolor, Thermotoga maritima, Streptomyces coelicolor ATCC 23899, Pseudomonas putida NBRC 14164, Pseudomonas putida ATCC 47054 / DSM 6125 / NCIMB 11950 / KT2440, Picrophilus torridus ATCC 700027 / DSM 9790 / JCM 10055 / NBRC 100828, Thermobaculum terrenum ATCC BAA-798 / YNP1, Thermus aquaticus, Thermus aquaticus SQ-11 [Su 2014, Wang 2012, Caner 2013, Zhang 2011, Jiang 2013, Wang 2014a, Chow 2017, Zheng 2014, Cai 2018a, Li 2017a, Xu 2018, Wang 2014b, Li 2017b, Liu 2018, Cho 2017, Li 2016, Wang 2017, Wang 2014c, Sun 2018, Dong 2016]

Substrates and products:
- TreS has also amylase activity by producing trehalose from glycogen or maltoheptaose; Mycolicibacterium smegmatis, Mycobacterium tuberculosis [Pan 2008]
- TreS interconverts maltose and trehalose by an intramolecular mechanism, and therefore does not require external glucose or any other factors during the enzymatic reaction; Pseudomonas putida, Pseudomonas putida P06 [Su 2014]
- does not use acarbose and glucose as substrates; Actinoplanes sp., Actinoplanes sp. SN223/29 [Lee 2008]
- improvement of activity by reaction condition optimization for trehalose production, overview. Pressure as a stress condition can significantly increase the activity of intracellular enzyme TSase in Thermus aquaticus; Thermus aquaticus, Thermus aquaticus SQ-11 [Dong 2016]
- modeling of maltose into the active site, overview; Deinococcus radiodurans [Wang 2014a]
- no substrates: glucose, fructose, lactose, sucrose, starch; Pseudomonas putida [Ma 2006]
- optimal activity of purified recombinant enzyme at 30% substrate concentration; Pseudomonas putida, Pseudomonas putida ATCC 47054 / DSM 6125 / NCIMB 11950 / KT2440 [Wang 2014b]
- the enzyme catalyzes the hydrolytic cleavage of alpha-aryl glucosides as well as alpha-glucosyl fluoride, overview. Reaction of TreS with 5-fluoro-alpha-D-glucosyl fluoride results in the trapping of a covalent glycosyl-enzyme intermediate consistent with TreS being a member of the retaining glycoside hydrolase family 13 enzyme family, thus likely following a two-step, double displacement mechanism. Inability of TreS to incorporate isotope-labeled exogenous glucose into maltose or trehalose, the absence of a secondary deuterium kinetic isotope effect and the general independence of kcat upon leaving group ability both point to a rate-determining conformational change, likely the opening and closing of the enzyme active site; Mycolicibacterium smegmatis [Zhang 2011]
- the enzyme yields 48% trehalose from 100 mM maltose at 37°C; Enterobacter hormaechei, Enterobacter hormaechei ATCC 49162 [Cai 2018a]
- the enzyme yields 50-71% trehalose from 150 mM maltose at 20-60°C in 72 h with 3.6-19.2% D-glucose by-product; Picrophilus torridus, Picrophilus torridus DSM 9790 [Cai 2018a]
- the enzyme yields 55-65% trehalose from 440 mM maltose at 25°C in 24 h with 10-15% D-glucose by-product; Thermobifida fusca, Thermobifida fusca DSM 43792 [Cai 2018a]
- the enzyme yields 56.8-60.4% trehalose from 300 mM maltose at 40°C in 16-24 h with 7.3-8.6% D-glucose by-product; Deinococcus geothermalis, Deinococcus geothermalis DSMZ 11300 [Cai 2018a]
- the enzyme yields 58.2% trehalose from 300 mM maltose at 30°C in 24 h with 7.1% D-glucose by-product; Deinococcus radiodurans, Deinococcus radiodurans ATCC 13939 / DSM 20539 / JCM 16871 / LMG 4051 / NBRC 15346 / NCIMB 9279 / R1 / VKM B-1422 [Cai 2018a]
- the enzyme yields 59-69% trehalose from 15 mM maltose at 25-35°C in 4-9 h with 14.4-21.7% D-glucose by-product; Corynebacterium glutamicum, Corynebacterium glutamicum ATCC 13032 [Cai 2018a]
- the enzyme yields 59.5% trehalose from 90 mM maltose at 30°C in 8 h with 13.2% D-glucose by-product; Paenarthrobacter aurescens [Cai 2018a]
- the enzyme yields 61-64% trehalose from 60 mM maltose at 20-30°C in 24 h with 2.3-4.5% D-glucose by-product; Meiothermus ruber [Cai 2018a]
- the enzyme yields 67% trehalose from 90 mM maltose at 25°C with 12% D-glucose by-product; Rhodococcus opacus, Rhodococcus opacus ATCC 41021 [Cai 2018a]
- the enzyme yields 70% trehalose at 35°C with 8% D-glucose by-product; Thermomonospora curvata, Thermomonospora curvata DSM 43183 [Cai 2018a]
- the enzyme yields 70% trehalose from 100 mM maltose at 37°C in 12 h with 8.0% D-glucose by-product; Pseudomonas sp. P8005 [Cai 2018a]
- the enzyme yields 70% trehalose from 150 mM maltose at 45°C in 10 h; Thermobaculum terrenum [Cai 2018a]
- the enzyme yields 74% trehalose from 292 mM maltose at 50°C in 10 h; Thermus thermophilus [Cai 2018a]
- the enzyme yields 75% trehalose from 580 mM maltose at 15°C in 19 h without D-glucose by-product; Pseudomonas stutzeri, Pseudomonas stutzeri CJ38 [Cai 2018a]
- the enzyme yields 80% trehalose from 800 mM maltose at 30°C in 48 h; Thermus thermophilus, Thermus thermophilus ATCC 33923 [Cai 2018a]
- the enzyme yields 92% trehalose from 800 mM maltose at 5°C in 48 h; Deinococcus radiodurans, Deinococcus radiodurans ATCC 13939 / DSM 20539 / JCM 16871 / LMG 4051 / NBRC 15346 / NCIMB 9279 / R1 / VKM B-1422 [Cai 2018a]
- the wild-type and the mutant enzymes show a hydrolytic side activity producing D-glucose from maltose; Picrophilus torridus, Picrophilus torridus ATCC 700027 / DSM 9790 / JCM 10055 / NBRC 100828 [Li 2016]
- the wild-type enzyme retains the glucose moiety in the active site during the reaction to effectively produce trehalose. 13C NMR analysis is performed to identify the glycosidic structure of the purified transfer disaccharide product, where the carbon signals are compared with that of alpha-mannose. Activity analysis by thin-layer chromatography; Thermus thermophilus, Thermus thermophilus ATCC 33923 [Cho 2017]
- trehalose synthase catalyzes the reversible conversion of maltose to trehalose. The opening and closing of the active site is probably a rate-limiting protein conformational change; Deinococcus radiodurans, Deinococcus radiodurans ATCC 13939 / DSM 20539 / JCM 16871 / LMG 4051 / NBRC 15346 / NCIMB 9279 / R1 / VKM B-1422 [Chow 2017]
- trehalose synthase from Mycobacterium smegmatis also possesses an amylase activity, albeit several orders of magnitude lower than its isomerase activity; Mycolicibacterium smegmatis, Mycolicibacterium smegmatis ATCC 700084 [Caner 2013]
- alpha,alpha-trehalose -> maltose; Thermus thermophilus, Thermus thermophilus HB8 / ATCC 27634 / DSM 579, Thermobaculum terrenum, Micrococcus terreus [Wang 2012, Cai 2018b]
- alpha,alpha-trehalose <=> maltose; Meiothermus ruber, Meiothermus ruber CBS-01, Thermus thermophilus, Thermus thermophilus ATCC 33923, Thermomonospora curvata, Thermomonospora curvata ATCC 19995 [Wang 2012, Cho 2017, Li 2017c]
- alpha,alpha-trehalose <=> maltose (1.48fold higher catalytic efficiency (kcat/Km) for maltose than for trehalose); Thermus antranikianii [Lin 2020]
- alpha,alpha-trehalose <=> maltose (composition of the TtTreS active site is studied through computer calculation and enzyme analysis. The results are consistent with a two-step double-displacement mechanism. The data suggest that glucose rotation, following breakage of the alpha-1,4 glycosidic bond, is a key factor determining the reaction direction and conversion rate. The N246 residue plays an important role in glucose rotation); Thermobaculum terrenum [Ren 2019]
- alpha,alpha-trehalose <=> maltose (ratio of kcat to Km value is 2.5fold higher for maltose than for trehalose); Picrophilus torridus [Chen 2006]
- high-maltose rice syrup -> alpha,alpha-trehalose (product: the highest alpha,alpha-trehalose yield (54.6%) can be obtained by 3.5 units/maltose (g) of trehalose synthase from the maltose syrup at 50°C for 20-24 h); Picrophilus torridus [Chang 2010]
- maltose -> alpha,alpha-trehalose; Thermus aquaticus, Pseudomonas sp., Pseudomonas sp. F1, Actinoplanes sp., Actinoplanes sp. SN223/29, Picrophilus torridus, Enterobacter hormaechei, Deinococcus geothermalis, Deinococcus geothermalis 11300, Pyrococcus horikoshii [Nishimoto 1996a, Nishimoto 1997, Ohguchi 1997, Lee 2008, Chang 2010, Yue 2009, Chou 2010, Wu 2011, Filipkowksi 2012, Ryu 2013]
- maltose -> alpha,alpha-trehalose (bioconversions results in final trehalose levels of 60%. The enzyme produces reduced amounts of the byproduct glucose (10%)); Thermobaculum terrenum [Cai 2018b]
- maltose -> alpha,alpha-trehalose (bioconversions results in final trehalose levels of 60%. The enzyme produces reduced amounts of the byproduct glucose (15%)); Micrococcus terreus [Cai 2018b]
- maltose -> alpha,alpha-trehalose (product: 30% yield); Pseudomonas putida [Ma 2006]
- maltose -> alpha,alpha-trehalose (product: wild-type, 80% yield); Thermus thermophilus [Wang 2007b]
- maltose -> alpha,alpha-trehalose (product: wild-type, 92% yield); Deinococcus radiodurans [Wang 2007b]
- maltose -> alpha,alpha-trehalose (r); Pimelobacter sp., Pimelobacter sp. R48 [Nishimoto 1996b]
- maltose -> alpha,alpha-trehalose + D-glucose + maltose (product: the product is composed of alpha,alpha-trehalose (48%), D-glucose (20%), maltose (32%)); Thermus thermophilus, Thermus thermophilus HJ6 [Kim 2010a]
- maltose <=> alpha,alpha-trehalose; Mycolicibacterium smegmatis, Mycobacterium tuberculosis, Thermomonospora curvata, Thermomonospora curvata ATCC 19995 [Pan 2008, Li 2017c]
- maltose <=> alpha,alpha-trehalose (1.48fold higher catalytic efficiency (kcat/Km) for maltose than for trehalose); Thermus antranikianii [Lin 2020]
- maltose <=> alpha,alpha-trehalose (an enzymatic intramolecular rearrangement reaction); Meiothermus ruber, Meiothermus ruber CBS-01 [Zheng 2014]
- maltose <=> alpha,alpha-trehalose (composition of the TtTreS active site is studied through computer calculation and enzyme analysis. The results are consistent with a two-step double-displacement mechanism. The data suggest that glucose rotation, following breakage of the alpha-1,4 glycosidic bond, is a key factor determining the reaction direction and conversion rate. The N246 residue plays an important role in glucose rotation); Thermobaculum terrenum [Ren 2019]
- maltose <=> alpha,alpha-trehalose (conversion of 59% maltose by the purified recombinant enzyme with about 5.1% D-glucose as by-product); Pseudomonas putida, Pseudomonas putida ATCC 47054 / DSM 6125 / NCIMB 11950 / KT2440 [Wang 2014b]
- maltose <=> alpha,alpha-trehalose (product: as a byproduct, about 13% glucose is also produced); Paenarthrobacter aurescens, Paenarthrobacter aurescens CGMCC 1.1892 [Xiuli 2009]
- maltose <=> alpha,alpha-trehalose (ratio of kcat to Km value is 2.5fold higher for maltose than for trehalose. Maximum conversion rate for maltose into trehalose is independent of substrate concentration and reaches 71% at 20°C); Picrophilus torridus [Chen 2006]
- maltose <=> alpha,alpha-trehalose (the enzyme has a 2fold higher catalytic efficiency (kcat/Km) for maltose than for trehalose indicating maltose as the preferred substrate; product: TreS also has a weak hydrolytic property with D-glucose as the byproduct); Meiothermus ruber, Meiothermus ruber CBS-01 [Zhu 2010]
- maltose <=> alpha,alpha-trehalose (the maximum conversion yield reaches 69% at 25°C after 9 h of reaction); Corynebacterium glutamicum, Corynebacterium glutamicum ATCC 13032 [Kim 2010b]
- maltose <=> alpha,alpha-trehalose (the recombinant enzyme has a 4.1fold higher catalytic efficientcy for maltose than for trehalose); uncultured bacterium [Jiang 2013]
- maltose <=> alpha,alpha-trehalose (two-step, double-displacement mechanism); Mycolicibacterium smegmatis, Mycolicibacterium smegmatis ATCC 700084 [Caner 2013]
- starch -> ?; Picrophilus torridus [Chou 2010]
- starch -> alpha,alpha-trehalose (substrate of recombinant fusion protein with N-terminal beta-amylase of Clostridium thermofluorogenes and C-terminal trehalose synthase or vice versa. Catalytic efficiency of fusion protein is higher than that of a mixture of individual enzymes); Thermus thermophilus [Wang 2007a]
- sucrose -> D-glucose + D-fructose + [alpha-D-glucopyranosyl-(1,1)-D-fructofuranose] (low activity on sucrose); Picrophilus torridus [Chen 2006]
- sucrose -> trehalulose (activity is very low compared to that with maltose; product: i.e. 1-O-alpha-D-glucopyranosyl-D-fructose); Thermus aquaticus [Nishimoto 1997]

References:
[Nishimoto 1996a] Nishimoto, T.; Nakada, T.; Chaen, H.; Fukuda, S.; Sugimoto, T.; Kurimoto, M.; Tsujisaka, Y. Purification and characterization of a thermostable trehalose synthase from Thermus aquaticus (1996), Biosci. Biotechnol. Biochem., 60, 835-839.
[Nishimoto 1996b] Nishimoto, T.; Nakano, M.; Nakada, T.; Chaen, H.; Fukuda, S.; Sugimoto, T.; Kurimoto, M.; Tsujisaka, Y. Purification and properties of a novel enzyme, trehalose synthase, from Pimelobacter sp. R48 (1996), Biosci. Biotechnol. Biochem., 60, 640-644.
[Nishimoto 1997] Nishimoto, T.; Nakada, T.; Chaen, H.; Fukuda, S.; Sugimoto, T.; Kurimoto, M.; Tsujisaka, Y. Action of a thermostable trehalose synthase from Thermus aquaticus on sucrose (1997), Biosci. Biotechnol. Biochem., 61, 898-899.
[Tsusaki 1997] Tsusaki, K.; Nishimoto, T.; Nakada, T.; Kubota, M.; Chaen, H.; Fukuda, S.; Sugimoto, T.; Kurimoto, M. Cloning and sequencing of trehalose synthase gene from Thermus aquaticus ATCC33923 (1997), Biochim. Biophys. Acta, 1334, 28-32.
[Ohguchi 1997] Ohguchi, M.; Kubota, N.; Wada, T.; Yoshinaga, K.; Uritani, M.; Yagisawa, M.; Ohishi, K.; Yamagishi, M.; Ohta, T.; Ishikawa, K. Purification and properties of trehalose-synthesizing enzyme from Pseudomonas sp. F1 (1997), J. Ferment. Bioeng., 84, 358-360.
[Cho 2006] Cho, Y.; Park, O.; Shin, H. Immobilization of thermostable trehalose synthase for the production of trehalose (2006), Enzyme Microb. Technol., 39, 108-113.
[Chen 2006] Chen, Y.S.; Lee, G.C.; Shaw, J.F. Gene cloning, expression, and biochemical characterization of a recombinant trehalose synthase from Picrophilus torridus in Escherichia coli (2006), J. Agric. Food Chem., 54, 7098-7104.
[Wang 2007a] Wang, J.H.; Tsai, M.Y.; Lee, G.C.; Shaw, J.F. Construction of a recombinant thermostable beta-amylase-trehalose synthase bifunctional enzyme for facilitating the conversion of starch to trehalose (2007), J. Agric. Food Chem., 55, 1256-1263.
[Wang 2007b] Wang, J.H.; Tsai, M.Y.; Chen, J.J.; Lee, G.C.; Shaw, J.F. Role of the C-terminal domain of Thermus thermophilus trehalose synthase in the thermophilicity, thermostability, and efficient production of trehalose (2007), J. Agric. Food Chem., 55, 3435-3443.
[Ma 2006] Ma, Y.; Xue, L.; Sun, D. Characteristics of trehalose synthase from permeablized Pseudomonas putida cells and its application in converting maltose into trehalose. (2006), J. Food Eng., 77, 342-347.
[Kouril 2008] Kouril, T.; Zaparty, M.; Marrero, J.; Brinkmann, H.; Siebers, B. A novel trehalose synthesizing pathway in the hyperthermophilic crenarchaeon Thermoproteus tenax: the unidirectional TreT pathway (2008), Arch. Microbiol., 190, 355-369.
[Lee 2008] Lee, J.S.; Hai, T.; Pape, H.; Kim, T.J.; Suh, J.W. Three trehalose synthetic pathways in the acarbose-producing Actinoplanes sp. SN223/29 and evidence for the TreY role in biosynthesis of component C (2008), Appl. Microbiol. Biotechnol., 80, 767-778.
[Pan 2008] Pan, Y.T.; Carroll, J.D.; Asano, N.; Pastuszak, I.; Edavana, V.K.; Elbein, A.D. Trehalose synthase converts glycogen to trehalose (2008), FEBS J., 275, 3408-3420.
[Xiuli 2009] Xiuli, W.; Hongbiao, D.; Ming, Y.; Yu, Q. Gene cloning, expression, and characterization of a novel trehalose synthase from Arthrobacter aurescens (2009), Appl. Microbiol. Biotechnol., 83, 477-482.
[Zhu 2010] Zhu, Y.; Wei, D.; Zhang, J.; Wang, Y.; Xu, H.; Xing, L.; Li, M. Overexpression and characterization of a thermostable trehalose synthase from Meiothermus ruber (2010), Extremophiles, 14, 1-8.
[Chang 2010] Chang, S.W.; Chang, W.H.; Lee, M.R.; Yang, T.J.; Yu, N.Y.; Chen, C.S.; Shaw, J.F. Simultaneous production of trehalose, bioethanol, and high-protein product from rice by an enzymatic process (2010), J. Agric. Food Chem., 58, 2908-2914.
[Kim 2010a] Kim, H.J.; Kim, A.R.; Jeon, S.J. Immobilization on chitosan of a thermophilic trehalose synthase from Thermus thermophilus HJ6 (2010), J. Microbiol. Biotechnol., 20, 513-517.
[Yue 2009] Yue, M.; Wu, X.L.; Gong, W.N.; Ding, H.B. Molecular cloning and expression of a novel trehalose synthase gene from Enterobacter hormaechei (2009), Microb. Cell Fact., 8, 34.
[Chou 2010] Chou, H.; Chang, S.; Lee, G.; Chen, Y.; Yeh, T.; Akoh, C.; Shaw, J. Site-directed mutagenesis improves the thermostability of a recombinant Picrophilus torridus trehalose synthase and efficiency for the production of trehalose from sweet potato starch (2010), Food Chem., 119, 1017-1022.
[Kim 2010b] Kim, T.; Jang, J.; Cho, H.; Lee, H.; Kim, Y. Gene cloning and characterization of a trehalose synthase from Corynebacterium glutamicum ATCC13032 (2010), Food Sci. Biotechnol., 19, 565-569.
[Wu 2011] Wu, T.; Lin, S.; Shaw, J. Integrated process for the purification and immobilization of recombinant trehalose synthase for trehalose production (2011), Process Biochem., 46, 1481-1485.
[Filipkowksi 2012] Filipkowksi, P.; Panek, A.; Felcykowska, A.; Pieorow, O.; Synowiecki, J. Expression of Deinococcus geothermalis trehalose synthase gene in Escherichia coli and its einzymatic properties (2012), Afr. J. Biotechnol., 11, 13131-13139.
[Ryu 2013] Ryu, S.I.; Woo, J.B.; Lee, S.B. Coupling reactions of trehalose synthase from Pyrococcus horikoshii: Cost-effective synthesis and anti-adhesive activity of beta-galactosyl oligosaccharides using a one-pot three-enzyme system with trehalose (2013), Biores. Technol., 136, 743-746.
[Filipkowski 2012] Filipkowski, P.; Pietrow, O.; Panek, A.; Synowiecki, J. Properties of recombinant trehalose synthase from Deinococcus radiodurans expressed in Escherichia coli (2012), Acta Biochim. Pol., 59, 425-431.
[Su 2014] Su, J.; Wang, T.; Ma, C.; Li, Z.; Li, Z.; Wang, R. Homology modeling and function of trehalose synthase from Pseudomonas putida P06 (2014), Biotechnol. Lett., 36, 1009-1013.
[Wang 2012] Wang, Y.; Zhang, J.; Wang, W.; Liu, Y.; Xing, L.; Li, M. Effects of the N-terminal and C-terminal domains of Meiothermus ruber CBS-01 trehalose synthase on thermostability and activity (2012), Extremophiles, 16, 377-385.
[Caner 2013] Caner, S.; Nguyen, N.; Aguda, A.; Zhang, R.; Pan, Y.T.; Withers, S.G.; Brayer, G.D. The structure of the Mycobacterium smegmatis trehalose synthase reveals an unusual active site configuration and acarbose-binding mode (2013), Glycobiology, 23, 1075-1083.
[Chen 2012] Chen, P.T.; Chiang, C.J.; Chen, Y.T.; Lin, H.C.; Liu, C.H.; Chao, Y.P.; Shaw, J.F. Strategy for stable and high-level expression of recombinant trehalose synthase in Escherichia coli (2012), J. Agric. Food Chem., 60, 6063-6068.
[Zhang 2011] Zhang, R.; Pan, Y.T.; He, S.; Lam, M.; Brayer, G.D.; Elbein, A.D.; Withers, S.G. Mechanistic analysis of trehalose synthase from Mycobacterium smegmatis (2011), J. Biol. Chem., 286, 35601-35609.
[Chen 2014] Chen, Y.; Xiao, C.; Chen, X.; Yang, L.; Qi, X.; Zheng, J.; Li, M.; Zhang, J. Preparation of cross-linked enzyme aggregates in water-in-oil emulsion: application to trehalose synthase (2014), J. Mol. Catal. B, 100, 84-90.
[Jiang 2013] Jiang, L.; Lin, M.; Zhang, Y.; Li, Y.; Xu, X.; Li, S.; He Huang, S. Identification and characterization of a novel trehalose synthase gene derived from saline-alkali soil metagenomes (2013), PLoS ONE, 8, e77437.
[Wang 2014a] Wang, Y.L.; Chow, S.Y.; Lin, Y.T.; Hsieh, Y.C.; Lee, G.C.; Liaw, S.H. Structures of trehalose synthase from Deinococcus radiodurans reveal that a closed conformation is involved in catalysis of the intramolecular isomerization (2014), Acta Crystallogr. Sect. D, 70, 3144-3154 .
[Chow 2017] Chow, S.Y.; Wang, Y.L.; Hsieh, Y.C.; Lee, G.C.; Liaw, S.H. The N253F mutant structure of trehalose synthase from Deinococcus radiodurans reveals an open active-site topology (2017), Acta Crystallogr. Sect. F, 73, 588-594 .
[Zheng 2014] Zheng, J.; Chen, Y.; Yang, L.; Li, M.; Zhang, J. Preparation of cross-linked enzyme aggregates of trehalose synthase via co-aggregation with polyethyleneimine (2014), Appl. Biochem. Biotechnol., 174, 2067-2078 .
[Cai 2018a] Cai, X.; Seitl, I.; Mu, W.; Zhang, T.; Stressler, T.; Fischer, L.; Jiang, B. Biotechnical production of trehalose through the trehalose synthase pathway current status and future prospects (2018), Appl. Microbiol. Biotechnol., 102, 2965-2976 .
[Li 2017a] Li, Y.; Wang, Z.; Feng, Y.; Yuan, Q. Improving trehalose synthase activity by adding the C-terminal domain of trehalose synthase from Thermus thermophilus (2017), Biores. Technol., 245, 1749-1756 .
[Xu 2018] Xu, C.; Xu, Q.; Huang, H.; Jiang, L. Enhancing the stability of trehalose synthase via SpyTag/SpyCatcher cyclization to improve its performance in industrial biocatalysts (2018), Biosci. Biotechnol. Biochem., 82, 1473-1479 .
[Wang 2014b] Wang, T.; Jia, S.; Dai, K.; Liu, H.; Wang, R. Cloning and expression of a trehalose synthase from Pseudomonas putida KT2440 for the scale-up production of trehalose from maltose (2014), Can. J. Microbiol., 60, 599-604 .
[Li 2017b] Li, Y.; Sun, X.; Feng, Y.; Yuan, Q. Cloning, expression and activity optimization of trehalose synthase from Thermus thermophilus HB27 (2017), Chem. Eng. Sci., 135, 323-329 .
[Liu 2018] Liu, H.; Yang, S.; Liu, Q.; Wang, R.; Wang, T. A process for production of trehalose by recombinant trehalose synthase and its purification (2018), Enzyme Microb. Technol., 113, 83-90 .
[Cho 2017] Cho, C.B.; Park, D.Y.; Lee, S.B. Effect of C-terminal domain truncation of Thermus thermophilus trehalose synthase on its substrate specificity (2017), Enzyme Microb. Technol., 96, 121-126 .
[Li 2016] Li, N.; Wang, H.; Li, L.; Cheng, H.; Liu, D.; Cheng, H.; Deng, Z. Integrated approach to producing high-purity trehalose from maltose by the yeast Yarrowia lipolytica displaying trehalose synthase (TreS) on the cell surface (2016), J. Agric. Food Chem., 64, 6179-6187 .
[Wang 2017] Wang, J.; Ren, X.; Wang, R.; Su, J.; Wang, F. Structural characteristics and function of a new kind of thermostable trehalose synthase from Thermobaculum terrenum (2017), J. Agric. Food Chem., 65, 7726-7735 .
[Wang 2014c] Wang, T.; Dai, K.; Liu, H.; Jia, S.; Wang, R. Cloning and expression of a trehalose synthase from Pseudomonas putida KT2440 in Bacillus subtilis W800N for the production of trehalose (2014), J. Pure Appl. Microbiol., 8, 1687-1692 .
[Sun 2018] Sun, J.; Wang, S.; Li, W.; Li, R.; Chen, S.; Ri, H.; Kim, T.; Kang, M.; Sun, L.; Sun, X.; Yuan, Q. Improvement of trehalose production by immobilized trehalose synthase from Thermus thermophilus HB27 (2018), Molecules, 23, pii: E1087 .
[Dong 2016] Dong, Y.; Ma, L.; Duan, Y. The effect of high pressure on the intracellular trehalose synthase activity of Thermus aquaticus (2016), World J. Microbiol. Biotechnol., 32, 11 .
[Cai 2018b] Cai, X.; Seitl, I.; Mu, W.; Zhang, T.; Stressler, T.; Fischer, L.; Jiang, B. Combination of sequence-based and in silico screening to identify novel trehalose synthases (2018), Enzyme Microb. Technol., 115, 62-72 .
[Ren 2019] Ren, X.; Wang, J.; Li, Y.; Wang, F.; Wang, R.; Li, P.; Ma, C.; Su, J. Computational and enzymatic analyses unveil the catalytic mechanism of thermostable trehalose synthase and suggest strategies for improved bioconversion (2019), J. Agric. Food Chem., 67, 8177-8185 .
[Kermani 2019] Kermani, A.; Roy, R.; Gopalasingam, C.; Kocurek, K.; Patel, T.; Alderwick, L.; Besra, G.; Fütterer, K. Crystal structure of the TreS Pep2 complex, initiating a-glucan synthesis in the GlgE pathway of mycobacteria (2019), J. Biol. Chem., 294, 7348-7359 .
[Lin 2020] Lin, Y.F.; Su, P.C.; Chen, P.T. Production and characterization of a recombinant thermophilic trehalose synthase from Thermus antranikianii (2020), J. Biosci. Bioeng., 129, 418-422 .
[Li 2017c] Li, Y.; Gu, Z.; Zhang, L.; Ding, Z.; Shi, G. Inducible expression of trehalose synthase in Bacillus licheniformis (2017), Protein Expr. Purif., 130, 115-122 .